Organism: Mus musculus
Source: CellChatDB v2

Ligand -> receptor pairs (+ joins subunits):
- Saa2 -> Fpr2 (secreted signaling; PMID 22610094)

Ligand-side genes: Saa2 (Serum amyloid A-2 protein)
Receptor genes: Fpr2 (Formyl peptide receptor 2)

Signalling family: SAA signalling